Compound: D-Erythrulose
KEGG compound C02022
Also called: D-glycero-Tetrulose

## Properties
* Formula: C4H8O4
* Exact mass: 120.0423
* Mol weight: 120.10

## Reactions
* D-Threitol + NADP+ <=> D-Erythrulose + NADPH + H+ (R08573, EC 1.1.1.162)
* D-Threitol + NAD+ <=> D-Erythrulose + NADH + H+ (R11342, EC 1.1.1.403)
* ATP + D-Erythrulose <=> ADP + D-Erythrulose 4-phosphate (R11461, EC 2.7.1.210)

## Classification
* Compounds with biological roles > Carbohydrates > Monosaccharides > Ketoses

## Cross-references
* CAS: 496-55-9
* PubChem: 5117
* NIKKAJI: J39.056I
